RHEA:11184: beta-ureidopropionase

Enzyme classification: EC 3.5.1.6, beta-ureidopropionase
Equation: 3-(carbamoylamino)propanoate + H2O + 2 H(+) = beta-alanine + NH4(+) + CO2
Left side:
- 3-(carbamoylamino)propanoate [N-carbamoyl-β-alaninate]: CHEBI:11892; formula C4H7N2O3, charge -1; SMILES NC(=O)NCCC(=O)[O-]
- H2O [water]: CHEBI:15377; formula H2O, charge 0; SMILES O
- 2 x H(+) [hydron]: CHEBI:15378; formula H, charge 1; SMILES [H+]
Right side:
- beta-alanine [β-alanine zwitterion]: CHEBI:57966; formula C3H7NO2, charge 0; SMILES [NH3+]CCC(=O)[O-]
- NH4(+) [ammonium]: CHEBI:28938; formula H4N, charge 1; SMILES [NH4+]
- CO2 [carbon dioxide]: CHEBI:16526; formula CO2, charge 0; SMILES O=C=O
Reaction SMILES (left to right): NC(=O)NCCC(=O)[O-].[H]O[H].[H+].[H+]>>[NH3+]CCC(=O)[O-].[H][N+]([H])([H])[H].O=C=O
Status: approved, chemically balanced.
Gene Ontology function: GO:0003837 beta-ureidopropionase activity
Cross-references: MetaCyc BETA-UREIDOPROPIONASE-RXN; Reactome R-HSA-73591.6; KEGG R00905

Enzymes curated in Swiss-Prot (7 proteins, 7 organisms):
- Arabidopsis thaliana (Mouse-ear cress): PYD3, Beta-ureidopropionase (Q8H183; experimental; PMID:11161056, PMID:19413687)
- Dictyostelium discoideum (Social amoeba): pyd3, Beta-ureidopropionase (Q964D8; experimental; PMID:11454750)
- Homo sapiens (Human): UPB1, Beta-ureidopropionase (Q9UBR1; physiological direction left-to-right; experimental; PMID:10415095, PMID:10542323, PMID:11508704, PMID:22525402, PMID:24526388, PMID:29976570)
- Rattus norvegicus (Rat): Upb1, Beta-ureidopropionase (Q03248; experimental; PMID:1536562, PMID:8449931)
- Drosophila melanogaster (Fruit fly): pyd3, Beta-ureidopropionase pyd3 (Q9VI04; physiological direction left-to-right; by similarity)
- Mus musculus (Mouse): Upb1, Beta-ureidopropionase (Q8VC97; by similarity)
- Pongo abelii (Sumatran orangutan) (Pongo pygmaeus abelii): UPB1, Beta-ureidopropionase (Q5RBM6; by similarity)

Literature: PMID:19413687, PMID:6433973, PMID:11454750, PMID:8449931, PMID:14534321, PMID:11161056, PMID:15385443
